LINC00309 (Homo sapiens): relations recorded in Comparative Toxicogenomics Database

LINC00309 is affected by 4,4'-sulfonyldiphenol [PMID 31601247]; valproic acid [PMID 25979313].